Automatic matches of the figure's words to Homo sapiens gene names (unchecked): ULK1, SIRT1, MLST8, DEPTOR, TSC2, TSC1

Caption: The mTOR pathway profile in ESCs; generalized chart. The PI3K/AKT signaling activates mTOR kinase under the action of different factors: insulin-like growth-factor IGF, fibroblast growth factor FGF, etc. This pathway is downregulated in pluripotent cells. In addition, TSC1/2 is upregulated and suppresses the activity of mTORC1 and mTORC2 complexes. Support of TSC1/2 functional activity also comes from SIRT1 deacetylase, which coordinates autophagy via LKB/AMPK pathway. The main restrained mTOR activity signaling pathway is provided by SIRT1/AMPK/ULK1 pathway. AMPK is activated by SIRT1-dependent acetylation of LKB1. Activated AMPK phosphorylates autophagy-inducing ULK1 complex. Moreover, AMPK has an inhibitory activity on the mTORC1 complex restraining surplus anabolic processes. AMPK also activates p53 that translocates to the nucleus and upregulates DRAM1 and Sestrins gene expression. Proapoptotic p53 activity is suppressed by SIRT1 deacetylation. Lysosomal membrane protein DRAM1 stimulates autophagy, while Sestrins proteins stimulate the activation of the Gator1/2 complex, by which mTORC1 is inhibited.
Paper: The mTOR Pathway in Pluripotent Stem Cells: Lessons for Understanding Cancer Cell Dormancy. Bashar A. Alhasan, et al. Membranes (Basel). 2021 Nov;11(11):858. PMC8620939, F2
Pathway figure: MTOR Pathway in Pluripotent Stem Cells: Lessons for Understanding Cancer Cell Dormancy
